Organism: Homo sapiens
Source: scConnect, family

Members (5):
1. DAPK1, DAPK2, DAPK3, STK17A, STK17B

Category: Death-associated kinase (DAPK) family